# C1y-C1y:N4y+*-*+O1a:C1y+O2x-C1y+O2x
KEGG reaction class RC00318 (atom-type changes at the reaction centre, the different atoms and the matched atoms)

Substrate-product pairs:
  AMP / D-Ribose 5-phosphate
  S-Adenosyl-L-homocysteine / S-Ribosyl-L-homocysteine
  CMP / D-Ribose 5-phosphate
  D-Ribose 5-phosphate / IMP
  D-Ribose / Adenosine
  D-Ribose / Inosine
  D-Ribose / Uridine
  D-Ribose / Guanosine
  D-Ribose / Cytidine
  D-Ribose / Xanthosine
  D-Ribose / 1-Methyladenosine
  D-Ribose / N-D-Ribosylpurine
  D-Ribose / 7-Methylxanthosine
  D-Ribose / Isopentenyl adenosine
  D-Ribose / trans-Zeatin riboside
  D-Ribose / Dihydrozeatin riboside
  D-Ribose / cis-Zeatin riboside
  5'-Methylthioadenosine / 5-Methylthio-D-ribose
  beta-D-Glucose / 4'-O-Demethylrebeccamycin
  5'-Deoxyadenosine / 5-Deoxy-D-ribose
  Futalosine / Dehypoxanthine futalosine
  Dehypoxanthine futalosine / 6-Amino-6-deoxyfutalosine

Reactions:
  AMP + H2O <=> Adenine + D-Ribose 5-phosphate (R00182)
  S-Adenosyl-L-homocysteine + H2O <=> S-Ribosyl-L-homocysteine + Adenine (R00194)
  CMP + H2O <=> Cytosine + D-Ribose 5-phosphate (R00510)
  Uridine + H2O <=> Uracil + D-Ribose (R01080)
  IMP + H2O <=> Hypoxanthine + D-Ribose 5-phosphate (R01128)
  Adenosine + H2O <=> Adenine + D-Ribose (R01245)
  5'-Methylthioadenosine + H2O <=> Adenine + 5-Methylthio-D-ribose (R01401)
  Guanosine + H2O <=> Guanine + D-Ribose (R01677)
  Inosine + H2O <=> Hypoxanthine + D-Ribose (R01770)
  Cytidine + H2O <=> Cytosine + D-Ribose (R02137)
  Xanthosine + H2O <=> Xanthine + D-Ribose (R02143)
  N-D-Ribosylpurine + H2O <=> Purine + D-Ribose (R02341)
  1-Methyladenosine + H2O <=> 1-Methyladenine + D-Ribose (R03885)
  7-Methylxanthosine + H2O <=> 7-Methylxanthine + D-Ribose (R07918)
  Isopentenyl adenosine + H2O <=> N6-(Delta2-Isopentenyl)-adenine + D-Ribose (R08072)
  trans-Zeatin riboside + H2O <=> Zeatin + D-Ribose (R08073)
  Dihydrozeatin riboside + H2O <=> Dihydrozeatin + D-Ribose (R08074)
  cis-Zeatin riboside + H2O <=> cis-Zeatin + D-Ribose (R08080)
  Futalosine + H2O <=> Dehypoxanthine futalosine + Hypoxanthine (R08587)
  4'-O-Demethylrebeccamycin + H2O <=> Dichloroarcyriaflavin A + beta-D-Glucose (R09568)
  6-Amino-6-deoxyfutalosine + H2O <=> Dehypoxanthine futalosine + Adenine (R10668)
  5'-Deoxyadenosine + H2O <=> 5-Deoxy-D-ribose + Adenine (R12621)

Pathways:
  Ubiquinone and other terpenoid-quinone biosynthesis (rn00130)
  Cysteine and methionine metabolism (rn00270)
  Metabolic pathways (rn01100)
  Biosynthesis of secondary metabolites (rn01110)
  Biosynthesis of amino acids (rn01230)
  Biosynthesis of cofactors (rn01240)

Orthologs:
  purine nucleosidase [EC:3.2.2.1] (K01239)
  uridine nucleosidase [EC:3.2.2.3] (K01240)
  AMP nucleosidase [EC:3.2.2.4] (K01241)
  adenosylhomocysteine nucleosidase [EC:3.2.2.9] (K01243)
  5'-methylthioadenosine nucleosidase [EC:3.2.2.16] (K01244)
  pyrimidine-specific ribonucleoside hydrolase [EC:3.2.2.-] (K01250)
  pyrimidine/purine-5'-nucleotide nucleosidase [EC:3.2.2.10 3.2.2.-] (K06966)
  ribosylpyrimidine nucleosidase [EC:3.2.2.8] (K10213)
  futalosine hydrolase [EC:3.2.2.26] (K11783)
  non-specific riboncleoside hydrolase [EC:3.2.2.-] (K12700)
  adenosylhomocysteine/aminodeoxyfutalosine nucleosidase [EC:3.2.2.9 3.2.2.30] (K18284)
  4'-demethylrebeccamycin synthase [EC:4.3.3.5] (K19888)
  inosine/uridine nucleosidase [EC:3.2.2.2 3.2.2.3] (K25589)
